Pathway figure: Role of the Lower and Upper Intestine in the Production and Absorption of Gut Microbiota-Derived PUFA Metabolites
Paper: Role of the Lower and Upper Intestine in the Production and Absorption of Gut Microbiota-Derived PUFA Metabolites. Céline Druart, et al. PLoS One. 2014;9(1):e87560. PMC3903770, F5

Caption: PUFA-derived bacterial metabolites in bold characters were not described in the previous study .
